Thiamine diphosphate biosynthesis in Clavibacter michiganensis subsp. michiganensis (strain NCPPB 382)

Class: Cofactor biosynthesis

Sub-pathway: 4-methyl-5-(2-phosphoethyl)-thiazole from 5-(2-hydroxyethyl)-4-methylthiazole
Step 1 of 1: Hydroxyethylthiazole kinase, gene thiM (CMM_2115), UniProt A5CSW0, EC 2.7.1.50
  5-(2-hydroxyethyl)-4-methylthiazole + ATP = 4-methyl-5-(2-phosphooxyethyl)-thiazole + ADP + H(+) [RHEA:24212]
  Cofactors: Mg(2+)
  Function: Catalyzes the phosphorylation of the hydroxyl group of 4-methyl-5-beta-hydroxyethylthiazole (THZ).
  Evidence for the pathway: by sequence model
